Pathway figure: Indole synthesis pathway in bacteria
Paper: Biodegradation and Biotransformation of Indole: Advances and Perspectives. Qiao Ma, et al. Front Microbiol. 2018;9:2625. PMC6221969, F1
Candidate Homo sapiens genes, from OCR of the figure and alias matching: OFCC1, PTPN5
